TLE4 (Homo sapiens): relations recorded in Comparative Toxicogenomics Database
Gene-to-gene relations here were derived automatically, often by joining two papers through a shared chemical. They need not mean that one gene acts on the other.

TLE4 has its expression controlled by NOG [PMID 27188386]; TP53 [PMID 19946333].
TLE4 is affected by (-)-epigallocatechin 3-gallate [PMID 22079256]; 17beta-estradiol [PMID 22574217]; FR900359 [PMID 37730182]; N(alpha)-methyl-L-tryptophan [PMID 31054353]; S-(1,2-dichlorovinyl)-L-cysteine [PMID 33725128]; aflatoxin B1 [PMID 20106945, 30157460]; all-trans-retinoic acid [PMID 21934132, 33167477]; aristolochic acid A [PMID 33212167]; atrazine [PMID 22378314]; benzo[a]pyrene [PMID 22228805, 27901495, 32234424]; benzo[a]pyrene diol epoxide I [PMID 19150397]; bisphenol A [PMID 28505145, 31601247]; bisphenol F [PMID 31601247]; chromium(6+) [PMID 30690063]; cisplatin [PMID 27392435, 27594783]; copper(II) sulfate [PMID 19549813]; coumarin [PMID 35688186]; crocidolite asbestos [PMID 18687144]; dexamethasone [PMID 12782123]; dorsomorphin [PMID 27188386]; entinostat [PMID 26272509, 27188386]; ethyl methanesulfonate [PMID 23649840]; fonofos [PMID 22847954]; formaldehyde [PMID 20655997, 23649840]; geldanamycin [PMID 26705709].
TLE4 is affected by methyl methanesulfonate [PMID 23649840]; methylmercury chloride [PMID 23179753, 27188386]; nickel sulfate [PMID 22714537]; niclosamide [PMID 36318118]; ozone [PMID 35430440]; panobinostat [PMID 26272509, 27188386]; paracetamol [PMID 25458485, 29067470, 33387578]; parathion [PMID 22847954]; phenylmercury acetate [PMID 26272509, 27188386]; potassium chromate [PMID 22079256, 22714537]; sunitinib [PMID 31533062]; temozolomide [PMID 31758290]; terbufos [PMID 22847954]; tert-butyl hydroperoxide [PMID 15336504]; thimerosal [PMID 27188386]; torcetrapib [PMID 23228038]; trichostatin A [PMID 24935251, 26272509, 27188386]; urethane [PMID 28818685]; valproic acid [PMID 21427059, 23179753, 26272509, 27188386]; vorinostat [PMID 27188386]; zoledronic acid [PMID 24714768].